2-S-glutathionyl acetate
Mus musculus, Comparative Toxicogenomics Database, MeSH C117291

Effects on cell and tissue processes:
- [Glyphosate affects glutathione metabolic process] which results in decreased abundance of 2-S-glutathionyl acetate, in Testis (PMID 37087751)
